Glycyl-tRNA synthetase 1 (GRS1, YBR121C, UniProt P38088); also called Diadenosine tetraphosphate synthetase, AP-4-A synthetase, Glycine--tRNA ligase 1, GlyRS 1, GlyRS1

Organism: Saccharomyces cerevisiae S288C
EC: 6.1.1.14, 2.7.7.-
Location: Cytoplasm. Mitochondrion
General function: Involved in nucleotide binding
Specific function: Catalyzes the attachment of glycine to tRNA(Gly). Is also able produce diadenosine tetraphosphate (Ap4A), a universal pleiotropic signaling molecule needed for cell regulation pathways, by direct condensation of 2 ATPs

Reactions:
Adenosine triphosphate + Glycine + tRNA(Gly) => Adenosine monophosphate + Pyrophosphate + Gly-tRNA(Gly)

Metabolites:
Glycine; Adenosine monophosphate; Adenosine triphosphate; Pyrophosphate

Gene Ontology:
Component: cell part; intracellular part; cytoplasm
Function: ligase activity; binding; nucleoside binding; purine nucleoside binding; adenyl nucleotide binding; glycine-tRNA ligase activity; adenyl ribonucleotide binding; ATP binding; ligase activity, forming carbon-oxygen bonds; ligase activity, forming aminoacyl-tRNA and related compounds; catalytic activity; aminoacyl-tRNA ligase activity; nucleotide binding
Process: RNA metabolic process; ncRNA metabolic process; biosynthetic process; tRNA metabolic process; tRNA aminoacylation; tRNA aminoacylation for protein translation; macromolecule biosynthetic process; cellular macromolecule biosynthetic process; translation; glycyl-tRNA aminoacylation; metabolic process; macromolecule metabolic process; cellular macromolecule metabolic process

References:
PMID 7900426, PMID 7813418, PMID 10874035, PMID 14562106, PMID 17330950, PMID 17563356, PMID 18407956